OptFlux repository model iAP358: Pentose phosphate pathway
Organism: an organism that the file does not name
16 reactions.

reaction | equation | compartment | EC | gene rule | PMID
rbsK_2: rbsK | ATP + D-ribose => ADP + D-ribose 5-phosphate | cytoplasm | - | - | -
prsB_1: prsB | ATP + D-ribose 5-phosphate => 5-phospho-alpha-D-ribose 1-diphosphate + AMP | cytoplasm | - | - | -
deoB_2: deoB | D-ribose 5-phosphate <=> D-ribose 1-phosphate | cytoplasm | - | - | -
rpiA_1: rpiA | D-ribulose 5-phosphate <=> D-ribose 5-phosphate | cytoplasm | - | - | -
tkt_1: tkt | D-xylulose 5-phosphate + D-ribose 5-phosphate <=> D-glyceraldehyde 3-phosphate + sedoheptulose 7-phosphate | cytoplasm | - | - | -
unk_2: unk | D-glyceraldehyde 3-phosphate + sedoheptulose 7-phosphate <=> D-fructose 6-phosphate + D-erythrose 4-phosphate | cytoplasm | - | - | -
tkt_2: tkt | D-xylulose 5-phosphate + D-erythrose 4-phosphate <=> D-fructose 6-phosphate + D-glyceraldehyde 3-phosphate | cytoplasm | - | - | -
deoC_1: deoC | 2-deoxy-D-ribose 5-phosphate <=> acetaldehyde + D-glyceraldehyde 3-phosphate | cytoplasm | - | - | -
prsA_1: prsA | D-ribose 5-phosphate + dATP => dAMP + 5-phospho-alpha-D-ribose 1-diphosphate | cytoplasm | - | - | -
gntK_1: gntK | ATP + D-gluconate => ADP + 6-phospho-D-gluconate | cytoplasm | - | - | -
gntZ_1: gntZ | 6-phospho-D-gluconate + NADP(+) => CO2 + H(+) + D-ribulose 5-phosphate + NADPH | cytoplasm | - | - | -
rpe_1: rpe | D-ribulose 5-phosphate <=> D-xylulose 5-phosphate | cytoplasm | - | - | -
gnd_1: gnd | 6-phospho-D-gluconate + NADP(+) => CO2 + H(+) + D-ribulose 5-phosphate + NADPH | cytoplasm | - | - | -
deoB_1: deoB | 2-deoxy-D-ribose 1-phosphate <=> 2-deoxy-D-ribose 5-phosphate | cytoplasm | - | - | -
zwf_1: zwf | NADP(+) + D-glucose 6-phosphate <=> D-glucono-1,5-lactone 6-phosphate + H(+) + NADPH | cytoplasm | - | - | -
unk_1: unk | D-glucono-1,5-lactone 6-phosphate + H2O => 6-phospho-D-gluconate | cytoplasm | - | - | -